Interconversion of nucleotide di- and triphosphates

Organism: Homo sapiens
Source: Reactome R-HSA-499943; GO: nucleobase-containing small molecule interconversion (GO:0015949)

An array of kinases catalyze the reversible phosphorylation of nucleotide monophosphates to form nucleotide diphosphates and triphosphates.
Nucleoside monophosphate kinases catalyze the reversible phosphorylation of nucleoside and deoxynucleoside 5'-monophosphates to form the corresponding nucleoside 5'-diphosphates. Most appear to have restricted specificities for nucleoside monophosphates, and to use ATP preferentially (Van Rompay et al. 2000; Anderson 1973; Noda 1973). The total number of human enzymes that catalyze these reactions in vivo is not clear. In six cases, a well-defined biochemical activity has been associated with a purified protein, and these are annotated here. However, additional nucleoside monophosphate kinase-like human proteins have been identified in molecular cloning studies whose enzymatic activities are unknown, and several distinctive nucleoside monophosphate kinase activities detected in cell extracts, e.g., a GTP-requiring adenylate kinase activity (Wilson et al. 1976) and one or more guanylate kinase activities (Jamil et al. 1975) have not been unambiguously associated with specific human proteins.
The nucleoside monophosphates against which each of the six well-characterized enzymes is active is shown in the table (Van Rompay et al. 2000). All six efficiently use ATP as a phosphate donor, but have some activity with other nucleoside triphosphates as well in vitro. The high concentrations of ATP relative to other nucleoside triphosphates in vivo makes it the likely major phosphate donor in these reactions under most conditions.
All of these phosphorylation reactions are freely reversible in vitro when carried out with purified enzymes and substrates, having equilibrium constants near 1. In vivo, high ratios of ATP to ADP are likely to favor the forward direction of these reactions, i.e., the conversion of (d)NMP and ATP to (d)NDP and ADP. At the same time, the reversibility of the reactions and the overlapping substrate specificities of the enzymes raises the possibility that this group of reactions can buffer the intracellular nucleotide pool and regulate the relative concentrations of individual nucleotides in the pool: if any one molecule builds up to unusually high levels, multiple routes appear to be open not only to dispose of it but to use it to increase the supply of less abundant nucleotides.
Ribonucleotide reductase catalyzes the synthesis of deoxyribonucleotide diphosphates from ribonucleotide diphosphates.
Evidence (PubMed): 177353, 11008000, 5940

Part of: Nucleotide metabolism

Steps, following the curated links (steps without a link are placed after those that make their inputs):

(1) CDP + ADP => CMP + ATP
Reaction: (d)CDP, UDP + ADP => (d)CMP, UMP + ATP
Compartment: cytosol
Enzyme or catalyst: CMPK1, AK1, nucleoside monophosphate kinase activity (EC 2.7.4.4)
Cytosolic UMP-CMP kinase (CMPK1) catalyzes the reversible reaction of CDP, dCDP, or UDP and ADP to form CMP, dCMP, or UMP and ATP (Liou et al. 2002; Scott and Wright 1979).
Where:
  (d)CDP, UDP = any of dCDP, CDP, UDP
  (d)CMP, UMP = any of dCMP, CMP, UMP
  dCMP = 2'-deoxycytosine 5'-monophosphate(2-)
  CMP = cytidine 5'-monophosphate(2-)
  UMP = uridine 5'-monophosphate(2-)
  CMPK1, AK1 = any of CMPK1, AK1
Evidence (PubMed): 40615, 11912132
Followed by: step 2

(2) dCMP + H2O => dUMP + NH4+
Reaction: dCMP + H2O + H+ => dUMP + NH4+
Compartment: cytosol
Enzyme or catalyst: DCTD hexamer, dCMP deaminase activity (EC 3.5.4.12)
Cytosolic deoxycytidylate deaminase (DCTD) catalyzes the hydrolysis of dCMP (2'-deoxyuridine 5'-monophosphate) to yield dUMP (2'-deoxyuridine 5'-monophosphate) and ammonia. The active enzyme is a homohexamer (Maley et al. 1993; Weiner et al. 1993; unpublished crystallography data - PDB 2W4L).
Where:
  DCTD hexamer = complex of 6 DCTD
Evidence (PubMed): 7685356, 8448179
Follows, from another pathway: cytidine + ATP => CMP + ADP + H(+) (in Pyrimidine salvage)
Followed by: step 6, step 5

(3) CMP + ATP => CDP + ADP
Reaction: (d)CMP, UMP + ATP => (d)CDP, UDP + ADP
Compartment: cytosol
Enzyme or catalyst: CMPK1, AK1, nucleoside monophosphate kinase activity (EC 2.7.4.4)
Cytosolic UMP-CMP kinase (CMPK1) catalyzes the reversible reaction of CMP, dCMP, or UMP and ATP to form CDP, dCDP, or UDP and ADP (Liou et al. 2002; Scott and Wright 1979).
Evidence (PubMed): 40615, 11912132
Follows, from another pathway: UMPS dimer decarboxylates OMP to UMP (in Pyrimidine biosynthesis); uridine + ATP => UMP + ADP + H(+) (in Pyrimidine salvage); cytidine + ATP => CMP + ADP + H(+) (in Pyrimidine salvage)
Followed by: step 11

(4) dUTP + H2O => dUMP + pyrophosphate
Reaction: dUTP + H2O => PPi + dUMP + H+
Compartment: nucleoplasm
Enzyme or catalyst: DUT trimer, dUTP diphosphatase activity (EC 3.6.1.23)
Deoxyuridine triphosphatase (DUT) catalyzes the hydrolysis of dUTP to form dUMP and pyrophosphate. Two isoforms of DUT are expressed, generated by alternative splicing. The major one, annotated here, is localized to the nucleoplasm (Ladner et al. 1996). The enzyme is a homotrimer (Mol et al. 1996). In the cell, this reaction depletes the supply of dUTP, preventing its incorporation into DNA, while generating dUMP, the immediate precursor of thymidine nucleotides.
Where:
  DUT trimer = complex of 3 DUT-2
Evidence (PubMed): 8631816, 8805593
Followed by: step 5

(5) conversion of dUMP to dTMP
Reaction: dUMP + 5,10-methylenetetrahydrofolate(2-) => TMP + DHF
Compartment: cytosol
Enzyme or catalyst: TS dimer, thymidylate synthase activity (EC 2.1.1.45)
Cytosolic thymidylate synthase catalyzes the reaction of dUMP and N5,N10-methylene tetrahydrofolate to form TMP and dihydrofolate (Davisson et al. 1989). The enzyme is a homodimer (Phan et al. 2001).
Where:
  5,10-methylenetetrahydrofolate(2-) = (6R)-5,10-methylenetetrahydrofolate(2-)
  TMP = dTMP(2-)
  DHF = dihydrofolate(2-)
  TS dimer = complex of 2 Mg2+, 2 TYMS
Evidence (PubMed): 11278511, 2656695
Followed by: step 6

(6) dUMP + ATP => dUDP + ADP
Reaction: ATP + dUMP, TMP => ADP + dUDP, TDP
Compartment: cytosol
Enzyme or catalyst: DTYMK dimer, nucleoside monophosphate kinase activity (EC 2.7.4.4)
Cytosolic deoxythymidylate kinase (DTYMK) catalyzes the reversible reaction of either dUMP or TMP with ATP to form dUDP or TDP. The active form of the enzyme is a homodimer (Lee and Cheng 1977).
Where:
  dUMP, TMP = any of dUMP, TMP
  dUDP, TDP = any of dUDP, TDP
  TDP = dTDP(3-)
  DTYMK dimer = complex of 2 DTYMK
Evidence (PubMed): 18469
Follows, from another pathway: thymidine + ATP => dTMP + ADP + H(+) (in Pyrimidine salvage)
Followed by: step 11

(7) dUDP + ADP => dUMP + ATP
Reaction: ADP + dUDP, TDP => ATP + dUMP, TMP
Compartment: cytosol
Enzyme or catalyst: DTYMK dimer, nucleoside monophosphate kinase activity (EC 2.7.4.4)
Cytosolic deoxythymidylate kinase (DTYMK) catalyzes the reversible reaction of either dUDP or TDP with ADP to form dUMP or TMP. The active form of the enzyme is a homodimer (Lee and Cheng 1977).
Evidence (PubMed): 18469

(8) AMP + ATP => 2 ADP
Reaction: (d)NMPs + ATP => (d)NDPs + ADP
Compartment: mitochondrial matrix
Enzyme or catalyst: AK4, nucleoside monophosphate kinase activity (EC 2.7.4.4)
Adenylate kinases (AKs) are nucleoside monophosphate kinases, which catalyze the phosphorylation of AMP by using ATP or GTP as phosphate donors. AKs are thus involved in maintaining the homeostasis of cellular nucleotides. CMP, dCMP and dAMP are other substrates phosphorylated with less efficiency by AKs. When GTP is the phosphate donor, only AMP and CMP are efficiently phosphorylated. Adenylate kinase 4 (AK4) can mediate nucleotide homeostasis in the mitochondrion (Panayiotou et al. 2010).
Where:
  (d)NMPs = any of AMP, dAMP, CMP, dCMP
  dAMP = 2'-deoxyadenosine 5'-monophosphate(2-)
  (d)NDPs = any of ADP, dADP, CDP, dCDP
Evidence (PubMed): 19766732

(9) GDP + ADP => GMP + ATP
Reaction: (d)GDP + ADP => (d)GMP + ATP
Compartment: cytosol
Enzyme or catalyst: GUK1, GMP kinase activity (EC 2.7.4.8)
Cytosolic guanylate kinase 1 (GUK1) catalyzes the reversible reactions of GDP and dGDP with ADP to form GMP and dGMP respectively and ATP. While native gel electrophoretic studies of whole cell extracts suggested the existence of multiple human enzymes with guanylate kinase activity (Jamil et al. 1975), only one has been purified and biochemically characterized (Agarwal et al. 1978; Brady et al. 1996). The enzyme is of clinical importance as it is a target of antitumor drugs and antiviral drugs such as acyclovir (Miller and Miller 1980).
Where:
  (d)GDP = any of GDP, dGDP
  (d)GMP = any of GMP, dGMP
  GMP = guanosine 5'-monophosphate(2-)
  dGMP = 2'-deoxyguanosine 5'-monophosphate(2-)
Evidence (PubMed): 177353, 211390, 8663313, 6248551

(10) GMP + ATP => GDP + ADP
Reaction: (d)GMP + ATP => (d)GDP + ADP
Compartment: cytosol
Enzyme or catalyst: GUK1, GMP kinase activity (EC 2.7.4.8)
Cytosolic guanylate kinase 1 (GUK1) catalyzes the reversible reactions of GMP and dGMP with ATP to form GDP and dGDP respectively and ADP. While native gel electrophoretic studies of whole cell extracts suggested the existence of multiple human enzymes with guanylate kinase activity (Jamil et al. 1975), only one has been purified and biochemically characterized (Agarwal et al. 1978; Brady et al. 1996). The enzyme is of clinical importance as it is a target of antitumor drugs and antiviral drugs such as acyclovir (Miller and Miller 1980).
Evidence (PubMed): 177353, 211390, 8663313, 6248551
Follows, from another pathway: XMP + L-Glutamine + ATP + H2O => GMP + L-Glutamate + AMP + pyrophosphate (in Purine ribonucleoside monophosphate biosynthesis); 2'-deoxyadenosine + ATP => dAMP + ADP + H(+) (in Purine salvage)
Followed by: step 11

(11) GDP + ATP => GTP + ADP
Reaction: (d)NDP + ATP => (deoxy)nucleotide triphosphates + ADP
Compartment: cytosol
Enzyme or catalyst: NME1,2 hexamers, nucleoside diphosphate kinase activity (EC 2.7.4.6)
Cytosolic nucleoside diphosphate kinases catalyze the reversible reaction of ribonucleoside and deoxyribonucleoside 5'-diphosphates with ATP to form the corresponding nucleoside 5'-triphosphates and ADP. These kinases are ubiquitously expressed enzymes with broad substrate specificities (Berg and Joklik 1954; Parks and Agarwal 1973). Three human cytosolic nucleoside diphosphate kinase proteins, NME1, 2, and 3, have been characterized biochemically (Gilles et al. 1991; Schaertl et al. 1998; Erent et al. 2001; Chen et al. 2003). All are catalytically active as hexamers: homohexamers of NME1, 2, and 3 have been described, as have heterohexamers containing all possible combinations of NME1 and 2 (Gilles et al. 1991; Erent et al. 2001).
While cytosolic nucleoside diphosphate kinases can efficiently use several nucleotide triphosphates as a phosphate donor, the high concentrations of ATP relative to other nucleoside triphosphates in vivo makes it the likely major phosphate donor in these reactions and only reactions with ATP as the phosphate donor are annotated. All of these phosphorylation reactions are freely reversible in vitro (Parks and Agarwal 1973; Schaertl et al. 1998), but the high ratio of ATP to ADP concentrations in the cytosol should favor the conversion of (d)NDP and ATP to (d)NTP and ADP.
Where:
  (d)NDP = any of GDP, CDP, UDP, dADP, dGDP, dCDP, TDP, dUDP
  (deoxy)nucleotide triphosphates = any of GTP, CTP, UTP, dATP, dGTP, dCTP, TTP, dUTP
  TTP = dTTP(4-)
  NME1,2 hexamers = any of nucleoside diphosphate kinase 1A:5B heterohexamer, nucleoside diphosphate kinase 2A:4B heterohexamer, NME1:NME2 hexamer, nucleoside diphosphate kinase 4A:2B heterohexamer, nucleoside diphosphate kinase 5A:1B heterohexamer, nucleoside diphosphate kinase A hexamer, nucleoside diphosphate kinase B hexamer
  nucleoside diphosphate kinase 1A:5B heterohexamer = complex of 5 NME2(1-152), NME1
  nucleoside diphosphate kinase 2A:4B heterohexamer = complex of 4 NME2(1-152), 2 NME1
  NME1:NME2 hexamer = complex of 3 NME2(1-152), 3 NME1
  nucleoside diphosphate kinase 4A:2B heterohexamer = complex of 2 NME2(1-152), 4 NME1
  nucleoside diphosphate kinase 5A:1B heterohexamer = complex of NME2(1-152), 5 NME1
  nucleoside diphosphate kinase A hexamer = complex of 6 NME1
  nucleoside diphosphate kinase B hexamer = complex of 6 NME2(1-152)
Evidence (PubMed): 12972261, 11277919, 1851158, 9488696, 13211603

(12) AMP + ATP => 2 ADP
Reaction: (d)NMPs + ATP => ADP + (d)NDPs
Compartment: cytosol
Enzyme or catalyst: AK5,7,8,9, nucleoside kinase activity
Adenylate kinases (AKs) are nucleoside monophosphate kinases, which catalyze the phosphorylation of AMP by using ATP or GTP as phosphate donors. AKs are thus involved in maintaining the homeostasis of cellular nucleotides. CMP, dCMP and dAMP are other substrates phosphorylated with less efficiency by AKs. Cytosolic adenylate kinases 5, 7, 8 and 9 (AK5, 7, 8 and 9) catalyze the reversible phosphorylation of (d)AMP and (d)CMP with ATP to form (d)ADP and (d)CDP, respectively, and ADP. When GTP is the phosphate donor, only AMP and CMP are efficiently phosphorylated (Panayiotou et al. 2011, Amiri et al. 2013). In the body AK5 expression was observed only in brain of nine tissues tested by Northern blotting (Van Rompay et al. 1999). AK5 is inferred to occur as a dimer from unpublished crystallographic data obtained for the catalytically active carboxyterminal third of the protein (PDB 2BWJ).
Where:
  AK5,7,8,9 = any of AK5 dimer, AK7, AK8, AK9
  AK5 dimer = complex of 2 AK5
Evidence (PubMed): 10215863, 23416111, 21080915

(13) 2 ADP => AMP + ATP
Reaction: ADP + (d)NDPs => (d)NMPs + ATP
Compartment: cytosol
Enzyme or catalyst: AK5,7,8,9, nucleoside kinase activity
Cytosolic adenylate kinase 5 [AK5] catalyzes the reactions of (d)ADP and (d)CDP with ADP to form (d)AMP and (d)CMP, respectively, and ATP. In the body AK5 expression was observed only in brain of nine tissues tested by Northern blotting (Van Rompay et al. 1999). AK5 is inferred to occur as a dimer from unpublished crystallographic data obtained for the catalytically active carboxyterminal third of the protein (PDB 2BWJ).
Evidence (PubMed): 10215863

(14) AMP + ATP => 2 ADP
Reaction: (d)NMPs + ATP => ADP + (d)NDPs
Compartment: nucleoplasm
Enzyme or catalyst: AK6, nucleoside monophosphate kinase activity (EC 2.7.4.4)
Adenylate kinases (AKs) are nucleoside monophosphate kinases, which catalyze the phosphorylation of AMP by using ATP or GTP as phosphate donors. AKs are thus involved in maintaining the homeostasis of cellular nucleotides. CMP, dCMP and dAMP are other substrates phosphorylated with less efficiency by AKs. When GTP is the phosphate donor, only AMP and CMP are efficiently phosphorylated. Adenylate kinase 6 (AK6) is thought to mediate nucleotide homeostasis in the nucleoplasm (Ren et al. 2005).
Evidence (PubMed): 15630091

(15) UTP + L-glutamine + ATP + H2O => CTP + L-glutamate + ADP + phosphate + 2 H(+)
Reaction: L-Gln + H2O + ATP + UTP => CTP + L-Glu + ADP + Pi + 2 H+
Compartment: cytosol
Enzyme or catalyst: CTPS tetramer, CTP synthase activity (EC 6.3.4.2)
Cytosolic CTP synthase 1 (CTPS) catalyzes the reaction of UTP, glutamine, ATP and water to form CTP, glutamate, ADP, and orthophosphate (Han et al. 2005). The active form of the enzyme is a tetramer (Kursala et al. 2006). Both CTPS and a second human gene product, CPTS2, have CTP synthase activity in various test systems; their relative contributions to CTP metabolism in the body is not clear.
Where:
  L-Gln = L-glutamine zwitterion
  L-Glu = L-glutamate(1-)
  CTPS tetramer = complex of 4 CTPS1
Evidence (PubMed): 16820675, 16179339
Followed by: step 16

(16) GTP + ADP => GDP + ATP
Reaction: (deoxy)nucleotide triphosphates + ADP => (d)NDP + ATP
Compartment: cytosol
Enzyme or catalyst: NME1,2 hexamers, nucleoside diphosphate kinase activity (EC 2.7.4.6)
Cytosolic nucleoside diphosphate kinases catalyze the reversible reaction of ribonucleoside and deoxyribonucleoside 5'-diphosphates with ADP to form the corresponding nucleoside 5'-diphosphates and ATP. These kinases are ubiquitously expressed enzymes with broad substrate specificities (Berg and Joklik 1954; Parks and Agarwal 1973). Three human cytosolic nucleoside diphosphate kinase proteins, NME1, 2, and 3, have been characterized biochemically (Gilles et al. 1991; Schaertl et al. 1998; Erent et al. 2001; Chen et al. 2003). All are catalytically active as hexamers: homohexamers of NME1, 2, and 3 have been described, as have heterohexamers containing all possible combinations of NME1 and 2 (Gilles et al. 1991; Erent et al. 2001).
While the high ratio of ATP to ADP concentrations in the cytosol normally favors the conversion of (d)NDP and ATP to (d)NTP and ADP, the reversibility of the reactions and the overlapping substrate specificities of the enzymes suggest that this group of reverse reactions can buffer the intracellular nucleotide pool and regulate the relative concentrations of individual nucleoside di- and tri-phosphates in the pool.
Evidence (PubMed): 12972261, 11277919, 1851158, 9488696, 13211603

(17) Regeneration of active (reduced) Thioredoxin
Reaction: 2xHC-TXN + NADPH + H+ => TXN + NADP+
Compartment: cytosol
Enzyme or catalyst: 2xTXNRD1:2xFAD, thioredoxin-disulfide reductase (NADPH) activity (EC 1.8.1.9)
Cytosolic thioredoxin reductase catalyzes the reaction of thioredoxin, oxidized and NADPH + H+ to form thioredoxin, reduced and NADP+ (Urig et al. 2006).
Where:
  2xHC-TXN: with L-cystine (cross-link) at 32
  2xTXNRD1:2xFAD = complex of 2 FAD(3-), 2 TXNRD1
Evidence (PubMed): 16750198
Followed by: step 19, step 18
Leads on, in another pathway, to: PRDX5 reduces peroxynitrite to nitrite using TXN (in Detoxification of Reactive Oxygen Species); PRDX1,2,5 catalyze TXN reduced + H2O2 => TXN oxidized + 2H2O (in Detoxification of Reactive Oxygen Species); PRDX1 overoxidizes (in NFE2L2 regulating anti-oxidant/detoxification enzymes)

(18) NDP + reduced thioredoxin => dNDP + oxidized thioredoxin + H2O
Reaction: NDP(3-) + TXN => 2xHC-TXN + H2O + dNDP(3-)
Compartment: cytosol
Enzyme or catalyst: RNR (M1M2B), ribonucleoside-diphosphate reductase activity, thioredoxin disulfide as acceptor (EC 1.17.4.1)
Positive regulators: ATP
Inhibited by: dATP
Ribonucleotide reductase (RNR (M1M2B)) catalyzes the reduction of adenine, guanine, cytidine, and uridine ribonucleoside 5'-diphosphates (NDPs) to form the corresponding deoxyribonucleoside 5'-diphosphates, coupled to the oxidation of thioredoxin (Eklund et al. 2001). The enzyme complex is cytosolic (Pontarin et al. 2008). The form of ribonucleotide reductase annotated here is a tetramer of two large (M1) and two small (M2B) subunits (Shao et al. 2004; Zhou et al. 2005). M2B protein is stable throughout the cell cycle, unlike M2, and is induced by TP53 (Guittet et al. 2001; Tanaka et al. 2000). The RNR (M1M2B) complex can thus provide dNDPs for DNA repair in interphase and quiescent cells. Studies of mitochondrial instability in cells from patients deficient in M2 protein indicate that RNR (M1M2B) likewise provides dNDPs for mitochondrial DNA replication (Pontarin et al. 2012). The overall activity of the enzyme is regulated allosterically: ATP binding is stimulatory while dATP binding is inhibitory (Reichard et al. 2000).
The reducing equivalents needed for ribonucleotide reductase activity can be provided by either of two small proteins, glutaredoxin or thioredoxin (Holmgren 1989; Sun et al. 1998; Zahedi Avval & Holmgren 2009). Both are re-reduced with NADPH as the donor of reducing equivalents. The relative contributions of glutaredoxin and thioredoxin in vivo are unknown.
Where:
  NDP(3-) = nucleoside 5'-diphosphate(3-)
  dNDP(3-) = 2'-deoxyribonucleoside 5'-diphosphate(3-)
  RNR (M1M2B) = complex of RRM2B dimer, RRM1 dimer
  RRM2B dimer = complex of 4 RRM2B, 2 Fe3+
  RRM1 dimer = complex of 2 RRM1
Evidence (PubMed): 9677297, 16373698, 11796141, 14729598, 19176520, 11517226, 10884394, 10716435, 18997010, 22847445, 2668278
Follows, from another pathway: TP53 stimulates transcription of RRM2B gene (in TP53 Regulates Metabolic Genes)

(19) NDP + reduced thioredoxin => dNDP + oxidized thioredoxin + H2O
Reaction: NDP(3-) + TXN => 2xHC-TXN + H2O + dNDP(3-)
Compartment: cytosol
Enzyme or catalyst: RNR (M1M2), ribonucleoside-diphosphate reductase activity, thioredoxin disulfide as acceptor (EC 1.17.4.1)
Positive regulators: ATP
Inhibited by: dATP
Ribonucleotide reductase (RNR (M1M2)) catalyzes the reduction of adenine, guanine, cytidine, and uridine ribonucleoside 5'-diphosphates (NDPs) to form the corresponding deoxyribonucleoside 5'-diphosphates, coupled to the oxidation of thioredoxin (Eklund et al. 2001). The enzyme complex is cytosolic (Pontarin et al. 2008). The form of ribonucleotide reductase annotated here is a tetramer of two large (M1) and two small (M2) subunits (Zhou et al. 2005). Expression of RNR (M1M2) is confined to the S phase of the cell cycle by restriction of the expression of the M2 gene and by degradation of the M2 gene product at the end of S phase (reviewed by Nordlund and Reichard 2006). The overall activity of the enzyme is regulated allosterically: ATP binding is stimulatory while dATP binding is inhibitory (Reichard et al. 2000).
The reducing equivalents needed for ribonucleotide reductase activity can be provided by either of two small proteins, glutaredoxin or thioredoxin (Holmgren 1989; Sun et al. 1998; Zahedi Avval & Holmgren 2009). Both are re-reduced with NADPH as the donor of reducing equivalents. The relative contributions of glutaredoxin and thioredoxin in vivo are unknown.
Where:
  RNR (M1M2) = complex of RRM2 dimer, RRM1 dimer
  RRM2 dimer = complex of 2 RRM2, 2 Fe3+
Evidence (PubMed): 9677297, 16373698, 16756507, 11796141, 19176520, 10884394, 18997010, 2668278

(20) GTP + ADP => GDP + ATP
Reaction: (deoxy)nucleotide diphosphates + ADP => ATP + (d)NDP
Compartment: mitochondrial matrix
Enzyme or catalyst: NME4 hexamer [mitochondrial inner membrane], nucleoside diphosphate kinase activity (EC 2.7.4.6)
Nucleoside diphosphate kinase NME4 associated with the inner mitochondrial membrane (Tokarska-Schlattner et al. 2008) catalyzes the reversible reaction of ribonucleoside and deoxyribonucleoside 5'-diphosphates with ADP to form the corresponding nucleoside 5'-diphosphates and ATP. The active form of the enzyme is a hexamer of NME4 polypeptides whose amino-terminal 33 residues, a mitochondrial translocation signal, have been removed (Milon et al. 2000). The substrate specificity of NME4 has not been examined in detail, but is inferred to be broad like that of the homologous NME1, 2, and 3 kinases (Schaertl et al. 1998).
Where:
  (deoxy)nucleotide diphosphates = any of GTP, CTP, UTP, dATP, dGTP, dCTP, TTP, dUTP
  NME4 hexamer = complex of 6 NME4
Evidence (PubMed): 10799505, 9488696, 18635542

(21) GDP + ATP => GTP + ADP
Reaction: ATP + (d)NDP => (deoxy)nucleotide diphosphates + ADP
Compartment: mitochondrial matrix
Enzyme or catalyst: NME6, nucleoside diphosphate kinase activity (EC 2.7.4.6)
Nucleoside diphosphate kinase 6 (NME6) is a mitochondrial protein (Tsuiki et al. 1999) that catalyses the reversible reaction of ribonucleoside and deoxyribonucleoside 5'-diphosphates ((d)NDP) with ATP to form the corresponding nucleoside 5'-triphosphates ((d)NTP) and ADP. NME6's protein sequence is only 34-41% identical to the five previously reported human NMEs. Its cDNA sequence includes the characteristic active site motif of a nucleoside diphosphate (NDP) kinase (Mehus et al. 1999). NME6 is lowly expressed in many human tissues, and is most abundant in kidney, prostate, ovary, intestine, and spleen.
Evidence (PubMed): 10453732, 10618642

(22) GDP + ATP => GTP + ADP
Reaction: ATP + (d)NDP => (deoxy)nucleotide diphosphates + ADP
Compartment: mitochondrial matrix
Enzyme or catalyst: NME4 hexamer [mitochondrial inner membrane], nucleoside diphosphate kinase activity (EC 2.7.4.6)
Nucleoside diphosphate kinase NME4 associated with the inner mitochondrial membrane (Tokarska-Schlattner et al. 2008) catalyzes the reversible reaction of ribonucleoside and deoxyribonucleoside 5'-diphosphates with ATP to form the corresponding nucleoside 5'-triphosphates and ADP. The active form of the enzyme is a hexamer of NME4 polypeptides whose amino-terminal 33 residues, a mitochondrial translocation signal, have been removed (Milon et al. 2000). The substrate specificity of NME4 has not been examined in detail but is inferred to be broad like that of the homologous NME1, 2, and 3 kinases (Schaertl et al. 1998).
Evidence (PubMed): 10799505, 9488696, 18635542

(23) AMP + ATP => 2 ADP
Reaction: ATP + (d)AMP => (d)ADP + ADP
Compartment: cytosol
Enzyme or catalyst: Adenylate Kinase, AMP kinase activity (EC 2.7.4.3)
Cytosolic adenylate kinase 1 (AK1) catalyzes the reversible reactions of AMP and dAMP with ATP to form ADP and dADP respectively, plus ADP (Tsuboi 1978; Matsuura et al. 1989).
Where:
  (d)AMP = any of AMP, dAMP
  (d)ADP = any of ADP, dADP
  Adenylate Kinase = any of AK1, CMPK1
Evidence (PubMed): 211388, 2542324
Follows, from another pathway: Adenylosuccinate => AMP + Fumarate (in Purine ribonucleoside monophosphate biosynthesis); adenosine + ATP => AMP + ADP + H(+) (in Purine salvage)
Leads on, in another pathway, to: ADP-ATP translocase maintains a high ADP:ATP ratio in the matrix (in Transport of nucleosides and free purine and pyrimidine bases across the plasma membrane)

(24) 2 ADP => AMP + ATP
Reaction: (d)ADP + ADP => ATP + (d)AMP
Compartment: cytosol
Enzyme or catalyst: Adenylate Kinase, AMP kinase activity (EC 2.7.4.3)
Cytosolic adenylate kinase 1 (AK1) catalyzes the reversible reactions of ADP and dADP with ADP to form AMP and dAMP respectively, plus ATP (Tsuboi 1978; Matsuura et al. 1989).
Evidence (PubMed): 211388, 2542324

(25) (protein)-disulfide + 2 glutathione => (protein)-dithiol + glutathione disulfide
Reaction: 2 GSH + 2xHC-GLRX => GLRX + GSSG
Compartment: cytosol
Enzyme or catalyst: 2xHC-GLRX, glutathione disulfide oxidoreductase activity
Cytosolic glutaredoxin (oxidized) and glutathione (reduced) react to form glutaredoxin (reduced) and glutathione (oxidized) (Padilla et al. 1995).
Where:
  GSH = glutathionate(1-)
  2xHC-GLRX: with L-cystine (cross-link) at 23
  GSSG = glutathione disulfide(2-)
Evidence (PubMed): 7851394
Followed by: step 28, step 27, step 26

(26) NDP + reduced glutaredoxin => dNDP + oxidized glutaredoxin + H2O
Reaction: NDP(3-) + GLRX => 2xHC-GLRX + H2O + dNDP(3-)
Compartment: cytosol
Enzyme or catalyst: RNR (M1M2), ribonucleoside-diphosphate reductase activity, glutaredoxin disulfide as acceptor
Positive regulators: ATP
Inhibited by: dATP
Ribonucleotide reductase (RNR (M1M2)) catalyzes the reduction of adenine, guanine, cytidine, and uridine ribonucleoside 5'-diphosphates (NDPs) to form the corresponding deoxyribonucleoside 5'-diphosphates, coupled to the oxidation of glutaredoxin (Eklund et al. 2001). The enzyme complex is cytosolic (Pontarin et al. 2008). The form of ribonucleotide reductase annotated here is a tetramer of two large (M1) and two small (M2) subunits (Zhou et al. 2005). Expression of RNR (M1M2) is confined to the S phase of the cell cycle by restriction of the expression of the M2 gene and by degradation of the M2 gene product at the end of S phase (reviewed by Nordlund and Reichard 2006). The overall activity of the enzyme is regulated allosterically: ATP binding is stimulatory while dATP binding is inhibitory (Reichard et al. 2000).
The reducing equivalents needed for ribonucleotide reductase activity can be provided by either of two small proteins, glutaredoxin or thioredoxin (Holmgren 1989; Sun et al. 1998; Zahedi Avval & Holmgren 2009). Both are re-reduced with NADPH as the donor of reducing equivalents. The relative contributions of glutaredoxin and thioredoxin in vivo are unknown.
Evidence (PubMed): 9677297, 16373698, 16756507, 11796141, 19176520, 10884394, 18997010, 2668278

(27) NDP + reduced glutaredoxin => dNDP + oxidized glutaredoxin + H2O
Reaction: NDP(3-) + GLRX => 2xHC-GLRX + H2O + dNDP(3-)
Compartment: cytosol
Enzyme or catalyst: RNR (M1M2B), ribonucleoside-diphosphate reductase activity, glutaredoxin disulfide as acceptor
Positive regulators: ATP
Inhibited by: dATP
Ribonucleotide reductase (RNR (M1M2B)) catalyzes the reduction of adenine, guanine, cytidine, and uridine ribonucleoside 5'-diphosphates (NDPs) to form the corresponding deoxyribonucleoside 5'-diphosphates, coupled to the oxidation of glutaredoxin (Eklund et al. 2001). The enzyme complex is cytosolic (Pontarin et al. 2008). The form of ribonucleotide reductase annotated here is a tetramer of two large (M1) and two small (M2B) subunits (Shao et al. 2004; Zhou et al. 2005). M2B protein is stable throughout the cell cycle, unlike M2, and is induced by TP53 (Guittet et al. 2001; Tanaka et al. 2000). The RNR (M1M2B) complex can thus provide dNDPs for DNA repair in interphase and quiescent cells. Studies of mitochondrial instability in cells from patients deficient in M2 protein indicate that RNR (M1M2B) likewise provides dNDPs for mitochondrial DNA replication (Pontarin et al. 2012). The overall activity of the enzyme is regulated allosterically: ATP binding is stimulatory while dATP binding is inhibitory (Reichard et al. 2000).
The reducing equivalents needed for ribonucleotide reductase activity can be provided by either of two small proteins, glutaredoxin or thioredoxin (Holmgren 1989; Sun et al. 1998; Zahedi Avval & Holmgren 2009). Both are re-reduced with NADPH as the donor of reducing equivalents. The relative contributions of glutaredoxin and thioredoxin in vivo are unknown.
Evidence (PubMed): 9677297, 16373698, 11796141, 14729598, 19176520, 11517226, 10884394, 10716435, 18997010, 22847445, 2668278
Follows, from another pathway: TP53 stimulates transcription of RRM2B gene (in TP53 Regulates Metabolic Genes)

(28) glutathione disulfide + NADPH + H(+) => 2 glutathione + NADP(+)
Reaction: NADPH + GSSG + H+ => 2 GSH + NADP+
Compartment: cytosol
Enzyme or catalyst: 2xGSR-2:2xFAD, glutathione-disulfide reductase (NADPH) activity (EC 1.8.1.7)
Cytosolic glutathione reductase catalyzes the reaction of glutathione (oxidized) and NADPH + H+ to form two molecules of glutathione (reduced) and NADP+ (Scott et al. 1963, Loos et al. 1976). Deficiency of glutathione reductase can cause hemolytic anemia.
Where:
  2xGSR-2:2xFAD = complex of 2 GSR-2, 2 FAD(3-)
Evidence (PubMed): 14086726, 947404
Follows, from another pathway: G6PD multimers dehydrogenate G6P (in Pentose phosphate pathway); PGD decarboxylates 6-phospho-D-gluconate (in Pentose phosphate pathway); GSTO dimers reduce DeHA to AscH- (in Vitamin C (ascorbate) metabolism)
Leads on, in another pathway, to: 2 glutathione, reduced + H2O2 => glutathione, oxidized + 2 H2O (in Detoxification of Reactive Oxygen Species)

(29) DCTPP1 hydrolyses 5idCTP
Reaction: H2O + 5idCTP => 5idCMP + PPi + H+
Compartment: cytosol
Enzyme or catalyst: DCTPP1 tetramer, dCTP diphosphatase activity (EC 3.6.1.12)
Human dCTP pyrophosphatase 1 (DCTPP1) is a cytosolic enzyme able to hydrolyse deoxynucleoside triphosphates (dNTPs) to their corresponding nucleoside monophosphates. DCTPP1 probably plays a role in protecting DNA or RNA against the incorporation of modified nucleotide triphosphates. Based on mouse studies, Dctpp1 has strong preference for modified dCTPs, with highest activity shown towards 5-iodo-dCTP (5idCTP) (Nonaka et al. 2009). Crystal structures of mouse Dctpp1 suggest it functions as a homotetramer and requires two or three Mg2+ ions per subunit (Wu et al. 2007).
Where:
  5idCTP = 5-iododeoxycytidine triphosphate
  5idCMP = 5-iododeoxycytidine monophosphate
  DCTPP1 tetramer = complex of 4 DCTPP1:2xMg2+
  DCTPP1:2xMg2+ = complex of 2 Mg2+, DCTPP1
Evidence (PubMed): 19220460, 17320107

(30) NUDT13 hydrolyses AP6A to AP4 and ADP
Reaction: H2O + AP6A => AP4 + ADP + 2 H+
Compartment: mitochondrial matrix
Enzyme or catalyst: NUDT13, pyrophosphatase activity (EC 3.6.1)
Mitochondrial Nudix hydrolase 13 (NUDT13) is able to hydrolyse long-chain diadenosine polyphosphates such as diadenosine hexaphosphate (AP6A) to ADP and adenosine tetraphosphate (AP4). Human NUDT13 activity is inferred from Nudt13 activity in Arabidopsis thaliana (Olejnik et al. 2007). Diadenosine polyphosphates play a role in the cardiovascular system with potential involvement in mediating the pathophysiological effects associated with platelet activation during myocardial ischaemia.
Where:
  AP6A = P(1),P(6)-bis(5'-adenosyl)hexaphosphate(6-)
  AP4 = adenosine 5'-tetraphosphate(5-)
Evidence (PubMed): 17824959

(31) 2 ADP => AMP + ATP
Reaction: 2 ADP => AMP + ATP
Compartment: cytosol
Enzyme or catalyst: AK2 [mitochondrial intermembrane space], AMP kinase activity (EC 2.7.4.3)
Mitochondrial adenylate kinase 2 (AK2) catalyzes the reaction of two molecules of ADP to form AMP and ATP (Hamade et al. 1982). Localization of AK2 specifically to the mitochondrial intermembrane space is inferred from studies of the homologous rat enzyme (Criss 1970).
Evidence (PubMed): 6182143, 5484814

(32) UTP + L-glutamine + ATP + H2O => CTP + L-glutamate + ADP + phosphate + 2 H(+)
Reaction: L-Gln + H2O + UTP + ATP => CTP + L-Glu + ADP + Pi + 2 H+
Compartment: cytosol
Enzyme or catalyst: CTPS2 tetramer, CTP synthase activity (EC 6.3.4.2)
Cytosolic CTP synthase 2 (CTPS) catalyzes the reaction of UTP, glutamine, ATP and water to form CTP, glutamate, ADP, and orthophosphate (Han et al. 2005; van Kuilenberg et al. 2000). Unpublished X-ray crystallographic data suggest that the enzyme is a tetramer (PDB 3IHL). Both CTPS2 and a second human gene product, CPTS, have CTP synthase activity in various test systems; their relative contributions to CTP metabolism in the body is not clear.
Where:
  CTPS2 tetramer = complex of 4 CTPS2
Evidence (PubMed): 10899599, 16179339

(33) NME1:NME3 heterohexamer phosphorylates NDPs to NTPs
Reaction: NDP(3-) + ATP => NTP(4-) + ADP
Compartment: cytosol
Enzyme or catalyst: NME1:NME3 heterohexamer, nucleoside diphosphate kinase activity (EC 2.7.4.6)
Nucleoside diphosphate kinases (NMEs) play an important role in the reversible phosphorylation of nuceloside diphosphates (NDP) other than ADP to form nuceloside triphosphates (NTP). The gamma phosphate of ATP is transferred to the beta phosphate on NDP via a ping-pong mechanism, using a phosphorylated active-site intermediate. Nucleoside diphosphate kinase 3 (NME3, aka nm23-H3) can readily form mixed hexamers with NME1, consistent with well-characterised NME family members. The overexpression of the NME3 gene inhibits differentiation and induces the apoptosis of myeloid precursor cell lines (Erent et al. 2001).
Where:
  NTP(4-) = nucleoside 5'-triphoshate(4-)
  NME1:NME3 heterohexamer = complex of 3 NME3, 3 NME1
Evidence (PubMed): 11277919

(34) AMP + ATP => 2 ADP
Reaction: AMP + ATP => 2 ADP
Compartment: cytosol
Enzyme or catalyst: AK2 [mitochondrial intermembrane space], AMP kinase activity (EC 2.7.4.3)
Mitochondrial adenylate kinase 2 (AK2) catalyzes the reaction of AMP and ATP to form two molecules of ADP (Hamade et al. 1982). Localization of AK2 specifically to the mitochondrial intermembrane space is inferred from studies of the homologous rat enzyme (Criss 1970).
Evidence (PubMed): 6182143, 5484814

Participating genes (30): AK1, AK2, AK4, AK5, AK6, AK7, AK8, AK9, CMPK1, CTPS1, CTPS2, DCTD, DCTPP1, DTYMK, DUT, GLRX, GSR, GUK1, NME1, NME2, NME3, NME4, NME6, NUDT13, RRM1, RRM2, RRM2B, TXN, TXNRD1, TYMS